Selected metabolic pathways leading to generation of uric acid in the liver
At the interface of antioxidant signalling and cellular function: Key polyphenol effects. Asimina Kerimi, et al. Mol Nutr Food Res. 2016 Aug;60(8):1770-1788. PMC5021119, F2

Selected metabolic pathways leading to generation of uric acid in the liver. ADA, adenosine deaminase; PNP, purine nucleoside phosphorylase; FK, fructokinase; ENT2, SLC29A2; GLUT5, SLC2A5; GLUT9, SLC2A9. Thin arrows show direct reactions, dotted arrows indicate pathway with multiple reactions/interactions, and a dot‐dash line indicates movement of molecules.
